agr2 (ZFIN:ZDB-GENE-050417-214)
GO-CAM causal activity model. Organism: Danio rerio.

Annotated activities:
- agr2 acts causally upstream of or within intestinal epithelial cell differentiation [mutant phenotype: PMID 22514630]